Pathway figure: CTLA4Ig inhibits effector T cells through regulatory T cells and TGFB
Paper: CTLA4Ig inhibits effector T cells through regulatory T cells and TGFβ. Christine M. Deppong, et al. J Immunol. ;191(6):3082-3089. PMC3775269, F6
Possible Homo sapiens genes, matched automatically to the figure's text: CD28, CD86, CD80, APC, IFNG

Caption: Binding of CTLA4Ig to CD80/CD86 expressed on an antigen presenting cell can prevent naïve T cell activation by preventing CD28 mediated costimulation (left panel). In addition, CTLA4Ig can suppress the proliferation of activated effector T cells (Teff) through a TGFβ and Treg dependent mechanism that is independent of CD28-costimulation (right panel). This pathway requires and is synergistic with macrophage derived NO.
